Automatic matches of the figure's words to Homo sapiens gene names (unchecked): SPP1, TREM2, C9orf72, CD47

Caption: Risk factors and mechanisms of microglia-mediated excessive synaptic pruning in AD. (A) Various risk factors associated with AD, including aging, female, Down syndrome, sleep deprivation, periodontitis, and chronic alcohol exposure, have been shown to activate microglia and enhance abnormal synaptic pruning. Additionally, astrocytes and perivascular cells can facilitate microglial synaptic phagocytosis in response to Aβ stimulation. (B) The activation of mGluRs, local apoptotic-like mechanisms resulting from mitochondrial damage, and the upregulation of neuronal A2A receptors all contribute to the deposition of synaptic C1q. This process activates complement component C3 to “label” the synapse, thereby promoting microglial activation and enhancing their phagocytic activity towards synapses. Furthermore, the activation of the C5a-C5aR pathway and PS-TREM2 signaling—alongside a deficiency of C9orf72 in microglia—can trigger excessive synaptic pruning and contribute to synaptic loss in AD. Moreover, the CD47-SIRPα axis—which is known for its negative regulation on synaptic pruning—is inhibited in AD. Created with BioRender.com
Paper: Microglia-Neuron Interactions in Alzheimer’s Disease. Yujie Ma, et al. Curr Neuropharmacol. 2025 Aug 26;24(5). PMC13270112, F1
Pathway figure: Risk factors and mechanisms of microglia-mediated excessive synaptic pruning in AD
